L-threonine biosynthesis in Burkholderia pseudomallei (strain K96243)

Class: Amino-acid biosynthesis

Sub-pathway: L-threonine from L-aspartate
Step 4 of 5: Homoserine kinase, gene thrB (BPSS1779), UniProt Q63JD9, EC 2.7.1.39
  L-homoserine + ATP = O-phospho-L-homoserine + ADP + H(+) [RHEA:13985]
  Evidence for the pathway: by sequence model
